Causal activity model. Organism: Mus musculus.

1. activity of Minar2 [mutant phenotype: PMID 35727972]
   is causally upstream of or within sensory perception of sound [mutant phenotype: PMID 35727972]

2. activity of Minar2 [mutant phenotype: PMID 35727972]
   is causally upstream of or within inner ear receptor cell stereocilium organization [mutant phenotype: PMID 35727972]

3. activity of Minar2 [mutant phenotype: PMID 35727972]
   is causally upstream of or within inner ear receptor cell differentiation [mutant phenotype: PMID 35727972]

Gene products: Minar2

Model: Minar2 mouse PMID:35727972